pulcherriminic acid biosynthetic gene cluster from Bacillus subtilis subsp. subtilis str. 168 (MIBiG BGC0002103)

Organism: Bacillus subtilis subsp. subtilis str. 168 (NCBI taxon 224308)
Biosynthetic class: other
Locus: NC_000964.3, positions 3598040-3606734. Evidence linking the locus to the compound: Heterologous expression
Annotation: completeness unknown, quality questionable.

Compounds
- pulcherriminic acid: SMILES CC(C)CC1=C(O)N(=O)=C(CC(C)C)C(O)=N1=O; bioactivity: siderophore, cell protectant, antibacterial; database ids npatlas:NPA012181

Genes, in cluster order
- yvnB (BSU_35040, NP_391384.1; 1289 aa, - strand): putative exported hydrolase
- yvnA (BSU_35050, NP_391385.1; 157 aa, + strand): putative transcriptional regulator
- cypX (BSU_35060, NP_391386.1; 405 aa, - strand): cyclo-L-leucyl-L-leucyl dipeptide oxidase, pulcheriminic synthase. predicted role: biosynthetic, additional; domains p450; EC 1.14.-.-
- pchC (BSU_35070, NP_391387.1; 248 aa, - strand): cyclodipeptide synthase (tRNA-dependent), pulcherimminic acid precursor. predicted role: biosynthetic; domains cycdipepsynth, CDPS; EC 6.-.-.-
- pchR (BSU_35080, NP_391388.1; 169 aa, + strand): transcriptional regulator for pulcherriminic acid synthesis
- pchE (BSU_35090, NP_391389.1; 403 aa, + strand): pulcherriminic acid efflux transporter. predicted role: transport

References: PMID 33260656, doi:10.3390/molecules25235611, doi:10.1038/s41522-023-00418-z